Pathway: tRNA-queuosine biosynthesis
Organism: Sulfurovum sp. (strain NBC37-1)

Class: tRNA modification

Member: NADPH-dependent 7-cyano-7-deazaguanine reductase, gene queF (SUN_0139), UniProt A6Q6J0, EC 1.7.1.13
  7-aminomethyl-7-carbaguanine + 2 NADP(+) = 7-cyano-7-carbaguanine + 2 NADPH + 3 H(+) [RHEA:13409]
  Location: Cytoplasm
  Evidence for the pathway: by sequence model
Member: Queuine tRNA-ribosyltransferase, gene tgt (SUN_1008), UniProt A6Q906, EC 2.4.2.29
  7-aminomethyl-7-carbaguanine + guanosine(34) in tRNA = 7-aminomethyl-7-carbaguanosine(34) in tRNA + guanine [RHEA:24104]
  Cofactors: Zn(2+)
  Function: Catalyzes the base-exchange of a guanine (G) residue with the queuine precursor 7-aminomethyl-7-deazaguanine (PreQ1) at position 34 (anticodon wobble position) in tRNAs with GU(N) anticodons (tRNA-Asp, -Asn, -His and -Tyr). Catalysis occurs through a double-displacement mechanism. The nucleophile active site attacks the C1' of nucleotide 34 to detach the guanine base from the RNA, forming a covalent enzyme-RNA intermediate. The proton acceptor active site deprotonates the incoming PreQ1, allowing a nucleophilic attack on the C1' of the ribose to form the product. After dissociation, two additional enzymatic reactions on the tRNA convert PreQ1 to queuine (Q), resulting in the hypermodified nucleoside queuosine (7-(((4,5-cis-dihydroxy-2-cyclopenten-1-yl)amino)methyl)-7-deazaguanosine).
  Evidence for the pathway: by sequence model
